Rps20: innate immunity interactions
Curated in InnateDB. Organism: Mus musculus.

Eed interacts with Rps20 (physical association). coimmunoprecipitation, stem cell, embryo, PMID 24457600; affinity chromatography technology, PMID 24457600